Pathway figure: Computational and experimental analysis of the glycophosphatidylinositol-anchored proteome of the human parasitic nematode Brugia malayi
Paper: Computational and experimental analysis of the glycophosphatidylinositol-anchored proteome of the human parasitic nematode Brugia malayi. Fana B. Mersha, et al. PLoS One. 2019;14(9):e0216849. PMC6742230, Fig 1

Caption: The enzymes or enzyme complexes for each step are listed in . UDP-GlcNAc: UDP-N-acetylglucosamine; DP-Man: Dolichol-P-Mannose; PE: Phosphatidylethanolamine; DAG: diacylglycerol. The phosphatidylinositol-specific phospholipase C (PI-PLC) cleavage site to release glycosylated protein is noted on the final structure.
